DAD1, defender against cell death 1 (Homo sapiens)

Lipid-related gene in the LIPID MAPS Proteome Database (LMP003139). Gene ID 1603. UniProt P61803.

Synonyms: OST2
Map Location: 14q11.2
EC Number: 2.4.99.18
Summary: DAD1, the defender against apoptotic cell death, was initially identified as a negative regulator of programmed cell death in the temperature sensitive tsBN7 cell line. The DAD1 protein disappeared in temperature-sensitive cells following a shift to the nonpermissive temperature, suggesting that loss of the DAD1 protein triggered apoptosis. DAD1 is believed to be a tightly associated subunit of oligosaccharyltransferase both in the intact membrane and in the purified enzyme, thus reflecting the essential nature of N-linked glycosylation in eukaryotes. [provided by RefSeq, Jul 2008]
Catalytic Activity: Dolichyl diphosphooligosaccharide + [protein]- L-asparagine = dolichyl diphosphate + a glycoprotein with the oligosaccharide chain attached by N-beta-D-glycosyl linkage to a protein L-asparagine.
Function: Essential subunit of the N-oligosaccharyl transferase (OST) complex which catalyzes the transfer of a high mannose oligosaccharide from a lipid-linked oligosaccharide donor to an asparagine residue within an Asn-X-Ser/Thr consensus motif in nascent polypeptide chains. N-glycosylation occurs cotranslationally and the complex associates with the Sec61 complex at the channel-forming translocon complex that mediates protein translocation across the endoplasmic reticulum (ER). Loss of the DAD1 protein triggers apoptosis (By similarity).
Pathway: Protein modification; protein glycosylation.
Similarity: Belongs to the DAD/OST2 family.
Subcellular Location: Endoplasmic reticulum membrane {ECO
Subunit: Component of the oligosaccharyltransferase (OST) complex. OST seems to exist in different forms which contain at least RPN1, RPN2, OST48, DAD1, OSTC, KRTCAP2 and either STT3A or STT3B. OST can form stable complexes with the Sec61 complex or with both the Sec61 and TRAP complexes (By similarity).
KEGG pathways: N-Glycan biosynthesis; Protein processing in endoplasmic reticulum
GO function: dolichyl-diphosphooligosaccharide-protein glycotransferase activity (IEA)
GO process: apoptotic process (IEA); blastocyst development (IEA); cellular protein metabolic process (TAS); negative regulation of apoptotic process (TAS); post-translational protein modification (TAS); protein glycosylation (ISS); protein N-linked glycosylation via asparagine (IC); response to drug (IEA); response to nutrient (IEA)
GO component: endoplasmic reticulum membrane (TAS); extracellular vesicular exosome (IDA); integral component of membrane (IEA); membrane (IDA); oligosaccharyltransferase complex (ISS)
Domains: DAD/Ost2